Events in order:
1. Molecular initiating event: Acetylcholinesterase (AchE) Inhibition [cellular level]
2. Key event: Acetylcholine accumulation in synapses [cellular level]
3. Key event: Increased Cholinergic Signaling [organ level]
4. Key event: Dysregulation of heart rate and vascular tone [organ level]
5. Key event: Respiratory distress/arrest [organ level]
6. Adverse outcome: Increased Mortality [population level]
7. Adverse outcome: Decrease, Population growth rate [population level]

Causal links:
- Acetylcholinesterase (AchE) Inhibition leads to Acetylcholine accumulation in synapses (adjacent, evidence high, quantitative understanding moderate)
- Acetylcholine accumulation in synapses leads to Increased Cholinergic Signaling (adjacent, evidence high, quantitative understanding low)
- Increased Cholinergic Signaling leads to Respiratory distress/arrest (adjacent, evidence high, quantitative understanding low)
- Increased Cholinergic Signaling leads to Dysregulation of heart rate and vascular tone (adjacent, evidence high, quantitative understanding high)
- Dysregulation of heart rate and vascular tone leads to Respiratory distress/arrest (adjacent, evidence low, quantitative understanding low)
- Respiratory distress/arrest leads to Increased Mortality (adjacent, evidence high, quantitative understanding low)
- Increased Mortality leads to Decrease, Population growth rate (adjacent, evidence moderate, quantitative understanding moderate)
- Acetylcholinesterase (AchE) Inhibition leads to Increased Cholinergic Signaling (non-adjacent)
- Acetylcholinesterase (AchE) Inhibition leads to Respiratory distress/arrest (non-adjacent, evidence moderate, quantitative understanding low)
- Acetylcholinesterase (AchE) Inhibition leads to Dysregulation of heart rate and vascular tone (non-adjacent)
- Acetylcholinesterase (AchE) Inhibition leads to Increased Mortality (non-adjacent, evidence high, quantitative understanding moderate)
- Acetylcholinesterase (AchE) Inhibition leads to Decrease, Population growth rate (non-adjacent, evidence low, quantitative understanding low)

Life stages: All life stages (high)
Sex: Unspecific (high)

Name: Acetylcholinesterase inhibition leading to acute mortality
Adverse outcome pathway 16, AOP-Wiki. Short name: AChE inhibition - acute mortality
OECD status: Under Development

Abstract:
The contents of this AOP page represent an interconnected network of AOPs linking the MIE of acetylcholinesterase inhibition to the AO of acute mortality. Both AOPs include the KE of acetylcholine accumulation at the synapses, which results in excessive signaling from cholinergic neurons on a broad range of tissues throughout the body. Respiratory failure is the predominant mechanism leading to acute mortality in humans (Satoh, 2006). While these two AOPs are represented on the basis of their most plausible linkages to acute mortality, other known symptoms of acetylcholinesterase inhibition mediated through actions on other receptors and tissues may also play a role (see Russom et al. 2014). Overall, there is strong evidence supporting the linkage of acetylcholinesterase inhibition and acetylcholine accumulation with acute mortality, but the precise contribution of the different organ-level effects across different species isn’t completely understood. This network of AOPs as a whole, including the indirect KERs depicted, supports the potential utility of in vitro or short-term in vivo measures of acetylcholinesterase inhibition for identifying chemicals with potential to cause acute mortality across a broad range of species. Caution is needed when interpreting the in vitro results, however, because well known chemical initiators of these AOPs are known to require metabolic activation, which can result in false negatives. In contrast, detoxification of these compounds is sometimes deficient in the young resulting in life stage differences in response to different chemicals that act through this mechanism. Toxicokinetics is also variable across species making this a major determinant of species sensitivity. At present, quantitative understanding is not sufficiently complete to accurately predict apical outcomes or potency from in vitro measurements alone, and the chemical-specific ADME and toxicokinetic considerations will be strong determinant of quantitative outcomes.

Evidence for chemical initiation (Acetylcholinesterase (AchE) Inhibition):
- Organophosphate and carbamate insecticides are prototypical AChE inhibitors. The OP and carbamate pesticides were synthesized specifically to act as inhibitors of AChE, with OPs developed from early nerve agents (e.g., sarin) and carbamate pesticides based on the natural plant alkaloid physostigmine (Ecobichon 2001).
- A positive and significant correlation between the log of the Eserine IC50 (in vitro) for AChE inhibition and the log Km value for the AChE in the fish and crustacea species has been reported, explaining 92% of the variation in enzyme inhibition (Monserrat and Bianchini, 2001). Similar success was found in relating the rate constants for inhibition of AChE in housefly and the pseudo first-order hydrolysis rate constant for active forms of OPs (Fukuto 1990).
- The open literature includes many studies on vertebrate and invertebrate species that demonstrate a clear dependence of AChE activity on the dose or concentration of the substance with increased concentrations leading to an increase in the inhibition of AChE (e.g., fish ( Karen et al., 2001), birds (Hudson et al., 1984 (see dimethoate and disulfoton), Grue and Shipley 1984; and Al-Zubaidy et al., 2011); cladocera (Barata et al., 2004); nematodes (Rajini et al., 2008); rodents (Roberts et al., 1988; and mollusk (Bianco et al., 2011)).
- The open literature includes many studies on vertebrate and invertebrate species that demonstrate a clear relationship between increasing AChE inhibition as duration of exposure increases (e.g., amphibians ( Venturino et al., 2001); fish (Rao 2008; Ferrari et al., 2004); insects (Rose and Sparks 1984); birds (Ludke 1985; Grue and Shipley 1984); annelids (Reddy and Rao 2008); cladocera (Barata et al., 2004)).
- Rao et al. 2008 exposed the estuarine fish Oreochromis mossambicus to a 24 h LC50 concentration of chlorpyrifos and reported that it took 6 hr to reach >40% AChE inhibition and 24 hr to reach 90% AChE inhibition. It took >100 days to recover to normal AChE levels when fish were placed in clean water.
- A time course study of earthworms (Eisenis foetida) exposed to the 48 hr LC50 of profenofos found a significant relationship (between increases in percent inhibition of AChE and increase in time of exposure from 8-48 hrs (Chakra Reddy and Rao 2008).

Regulatory relevance (Increased Mortality):
Increased mortality is one of the most common regulatory assessment endpoints, along with reduced growth and reduced reproduction.

Regulatory relevance (Decrease, Population growth rate):
Maintenance of sustainable fish and wildlife populations (i.e., adequate to ensure long-term delivery of valued ecosystem services) is a widely accepted regulatory goal upon which risk assessments and risk management decisions are based.

Domain of applicability:
Life Stage Applicability
The key molecular target is the AChE enzyme, which appears to be available in all life stages of vertebrate and invertebrate species, although studies have found that AChE activity increases as the organism develops.
-
-
AChE can be inhibited by stressors from early in development throughout aging. AChE inhibition has been measured in rat fetuses when the dam was dosed with chlorpyrifos (Lassiter et al., 1999), and also in aged rats up to 2 years of age treated with either carbaryl or methomyl (Moser et al., 2015).
-
In many species, sensitivity to stressors is greater in the young. There are several factors that influence these age-related differences. Intake from food and water is higher on a body weight basis, and in children, certain behaviors (crawling, hand-to-mouth) can also increase intake. More importantly, considerable evidence shows that immature detoxification in the young account for much of the age differences. AChE inhibitors are metabolized or detoxified through a number of pathways, including hydrolysis by or binding to various esterases, and microsomal metabolism. This leads to life-stage differences that are highly dependent on the stressor and the individual kinetic profile of each (Moser, 2011)
-
AChE in developing precocial birds were found to level off at the embryo life stage, while in altricial species the AChE activity increased as the bird developed until it reached a steady state at adulthood (Grue et al., 1981).
-
A study examining the acetylcholine and cholinesterase levels in developing brains of Sprague-Dawley rats found that acetylcholine synthesis was significantly lower in neonate and juveniles when compared to the adult levels, and the neonate cholinesterase levels were significantly lower than adult levels of activity (Karanth and Pope 2003). When exposed to either parathion or chlorpyrifos, the researchers found differences in peak inhibition of cholinesterase with neonates seeing the greatest impact early in the exposure (4-24 hrs), while juveniles and adults saw the most severe impacts at 96 hrs of exposure (Karanth and Pope 2003). Exposure to pesticides did not seem to impact acetylcholine production in the rats regardless of life stage, but researchers thought the pesticides may be altering other biochemical process (e.g., choline acetyltransferase) which might ultimately impact the measures of acetylcholine (Karanth and Pope 2003).
-
In Drosophila, changes in AChE activity in the developing organism were observed, with egg stages displaying the lowest activity, and maximum activity at the pupae life stage (Parkash and Kaur 1982).
-
In mammals and birds, studies have determined that skeletal muscles of immature birds and mammals contain both butyrylcholinesterase and AChE, with butyrylcholinesterase decreasing and AChE increasing as the animal develops (Tsim et al. 1988; Berman et al, 1987).
-
Another study found that changes in AChE within the developing pig brain were dependent on the area of the brain and life stage of the animal, with significant decreases in activity within the pons and hippocampus from birth to 36 months, and no significant change in activity in the cerebellum, where activity increased up to four months of age, leveling off thereafter (Adejumo and Egbunike, 2004).
-
Evidence exists that immature life stages in mammals and birds may be more sensitive to OP pesticides (see Grue et al., 1997; Grue et al., 1983; Grue et.al; 1981), although this may be related to the amount of pesticide ingested in relation to body size (Ludke et al, 1975).
-
Researchers reported that frog (Bufo arenarum Hensel) embryos were more tolerant to parathion exposure than frog larvae, and associated this with the ability of the embryo AChE to recover to baseline levels faster than the larval life stage (Anguiano et al, 1994).
Taxonomic Applicability
Although AChE enzyme is found in all vertebrate and invertebrate species, the activity within taxa varies.
-
-
An examination of the STRING (V9.0 http://string-db.org), which is a database of known and predicted protein interactions, finds that the AChE enzyme is well conserved across vertebrate and invertebrate species.
-
A pattern of species sensitivity for OPs using terrestrial species found birds to be highly sensitive, mammals moderately sensitive, and fish and amphibians of lower sensitivity (Wallace 1992).
-
Taxonomic differences as they relate to key events within the AOP may be due to a number of factors. For instance, the organism’s habitat (e.g., sediment, water, and grass), diet, body size, behavior, mobility, and skin/exoskeleton permeability could all affect the level of exposure and the ability of the chemical to reach the molecular target. A complicating factor when identifying relative species sensitivities are differences in routes of exposure which may impact the time it takes for the substance to reach the molecular target, and impacts to adsorption, distribution, metabolism, and elimination (ADME) within the organism.
-
Phase I metabolism of phosphorothioates and phosphorodithioates by mixed function oxidases results in the more toxic oxon, which is the form that binds to AChE. Differences in species sensitivity may be impacted by the rate at which this reaction occurs, as would any mechanism related to detoxification of the oxon form. For instance, in mammals the oxon form undergoes an ester detoxification pathway which is not present in insect species, resulting in insects having a higher susceptibility to OPs than mammals (Ecobichon 2001). Similarly for procarbamates, invertebrates are able to convert the substance to the active form, while vertebrate species lack this metabolic mechanism (Stenersen 2004).
-
Studies have provided evidence that differences in the AChE enzyme across taxa may better explain differences in species sensitivity. Evidence suggests that the relative activity of AChE is linked to the hydrophobic and electronic configuration of the enzyme, which directly impacts the speed and/or efficiency that a substance can bind to the enzyme, and could impact the ability/speed of the enzyme to reactivate to its normal state (Wallace, 1992; Wallace and Kemp 1991). For instance, taxonomic differences in the electronic and steric properties of the esteratic site, nucleophilic strength of the enzyme center, the distance between the anionic and esteratic sites, and the electronic/steric properties of the anionic site may all impact the relative binding efficiency of the enzyme to the pesticide (O’Brien 1963; Monserrat and Bianchini 2001; Wallace, 1992; Wallace and Kemp 1991).
-
Baseline levels of the enzyme can significantly vary depending on species, strains, age class, sex, season, reproductive and nutritional status, and disease state (Cowman and Mazanti, 2000; Hill 1988; Rattner and Fairbrother 1991).
-
There are specific differences in the genes that code for the cholinergic AChE enzyme. In vertebrate species, AChE is encoded by a single gene (Ace) resulting in a conserved enzyme across the taxonomic group (Lu et al., 2012; Taylor 2011). AChE is encoded in the Diptera suborder Brachycera (e.g., Drosophila, common house fly) by the gene Ace2, while in other insects both an Ace1 and Ace2 gene encode AChE (Lu et al., 2012). The Ace1 gene produces an AChE with a cysteine residue, which is not found in vertebrate AChE, or in the AChE from the Ace2 gene form. Acetylcholinesterase from Ace1 is associated with neurotransmissions within the insect, while AChE from the Ace2 gene is responsible for non-cholinergic activity such as embryonic development, growth, and reproduction (Lu et al., 2012).
-
Comparisons of susceptibility of Xenopus laevis and human forms of AChE to OP and carbamate pesticides found that the enzyme in frog embryos has a much higher resistance to these pesticides than the human form of the enzyme (Shapira et al., 1998).
-
Acetylcholinesterase is found in presynaptic membranes of motor neurons in the spinal cord, cranial nerves within skeletal muscle, and preganglionic sympathetic and postganglionic parasympathetic neurons of vertebrates (Mileson et al., 1998). In invertebrates, AChE appears to be associated with sensory, brain, and other muscle activity (Fulton and Key, 2001; Habig and Di Giulio 1991; Mileson et al. 1998; Ware and Whitacre 2004).
-
In plants, the function of AChE is not well understood, but levels of acetylcholine appear to be involved in the regulation of membrane permeability, and the ability of a leaf to unroll (Tretyn and Kendrick 1991).
Sex Applicability
No studies were located reporting significant differences in AChE activity between male and female organisms.

Essentiality of the key events:
- There are numerous studies which have shown the blockage or reversibility of downstream events following the administration of pharmacological agents that either bypass acetylcholinesterase activity by directly activating acetylcholine receptors or that act as direct agonists or antagonists of the various types of acetylcholine receptors. Additionally, evidence from experiments with AChR morpholino antisense oligonucleotides have provided additional evidence for an essential role of acetylcholine receptor activation in mediating some of the downstream key events.
- Based on the current information assembled for this AOP, the essentiality of the key events downstream of acetylcholine accumulation is less clear. While there are several key events that correspond with well known symptoms of acetylcholinesterase inhibition (as characterized through a number of nonadjacent KERs), it is presently unclear which of these are the major driver of lethality across different species. In humans, addressing respiratory failure is routinely used to prevent death from poisoning with chemicals that act on acetylcholinesterase. Data from ecological species suggest that other failure points could be equally important. Given the abundance of literature on acetylcholine signaling and adverse effects associated with acetylcholinesterase inhibition, this is an area of the AOP that warrants further development.

Weight of evidence:
- There is strong evidence that the initial inhibition of the AChE enzyme is required prior to triggering key events that lead to the adverse outcome of mortality (See US EPA 2006; Grue and Shipley 1984).
- There is strong empirical evidence linking the key events, beginning with the molecular initiating event; AChE inhibition, followed by an increase in the acetylcholine at synapses of muscarinic and nicotinic receptors, and subsequent physiological and biochemical response resulting in cholinergic activity resulting in the death of the organism.
- Strong evidence based on measured AChE inhibition and statistically-derived acute endpoints (e.g., LC/LD50) demonstrate a correlation of increase in enzyme inhibition and increased lethality. The open literature has many studies reporting these effects across invertebrate and vertebrate species with examples presented below.
- The overall weight of evidence supporting the indirect relationship between AChE inhibition and mortality is very strong and there are many physiological activities associated with acetylcholine neurotransmission that are plausibly linked with organism survival. However, there remain significant gaps in the current AOP description regarding which specific intermediate events are primarily responsible for the toxicity observed. It is likely that it is a combination of these physiological responses rather than any one alone, and that the key driver is also species dependent.

Known modulating factors:
Modulating Factor (MF) | Influence or Outcome | KER(s) involved
| |

References:
-
Adejumo, D.O. and G.N. Egbunike. 2004. Changes in acetylcholinesterase activities in the developing and aging pig brain and hypophyses. Int. J. Agric. Rural. Dev. 5: 46-53.
-
Anguiano, O.L., C.M. Montagna, M. Chifflet de Llamas, L. Gauna, and A.M. Pechen de D'Angelo. 1994. Comparative toxicity of parathion in early embryos and larvae of the toad, Bufo arenarum Hensel. Bull. Environ. Contam. Toxicol. 52(5): 649-655.
-
Berman, H.A., M.M. Decker, and J. Sangmee. 1987. Reciprocal regulation of acetylcholinesterase and butyrylcholinesterase in mammalian skeletal muscle. Dev. Biol. 120(1): 154-161.
-
Cowman, D.F. and L.E. Mazanti. 2000. Ecotoxicology of “new generation” pesticides to amphibians. In: D.W. Sparling, G. Linder, and C.A. Bishop (Eds.), Ecotoxicology of Amphibians and Reptiles, pp 233-268, SETAC Press, Pensacola, FL.
-
Ecobichon, D.J. 2001. Toxic effects of pesticides. In: C.D. Klaassen (Ed.), Casarett and Doull’s Toxicology: The Basic Science of Poisons; Sixth Edition. (pp. 763-810). McGraw-Hill, New York, NY.
-
Fukuto, TR. 1990. Mechanism of action of organophosphorus and carbamate insecticides. Environ Health Perspect. 87:245-254.
-
Fulton, M.H. and P.B. Key. 2001. Acetylcholinesterase inhibition in estuarine fish and invertebrates as an indicator of organophosphorous insecticide exposure and effects. Environ. Toxicol. Chem. 20(1): 37-45.
-
Grue, C.E., G.V.N. Powell, and N.L. Gladson. 1981. Brain cholinesterase (ChE) activity in nestling starlings: Implications for monitoring exposure of nestling songbirds to ChE inhibitors. Bull. Environ. Contam. Toxicol. 26: 544-547.
-
Grue, C.E., W.J. Fleming, D.G. Busby, and E.F. Hill. 1983. Assessing hazards of organophosphate pesticides to wildlife. In: Transactions of the 48th North American Wildlife and Natural Resources Conference, The Wildlife Management Institute, Washington, DC. pp. 200-220.
-
Grue, C.E. and B.K. Shipley. 1984. Sensitivity of nestling and adult starling to dicrotophos, and organophosphate pesticide. Environ. Res. 35:454-465.
-
Grue, C.E., P.L. Gibert, and M.E. Seeley. 1997. Neurophysiological and behavioral changes in non-target wildlife exposed to organophosphate and carbamate pesticides: Thermoregulation, food consumption, and reproduction. Amer. Zool. 37: 369-388.
-
Habig, C. and R.T. DiGiulio. 1991. Biochemical characteristics of cholinesterases in aquatic organisms. In: P. Mineau (Ed.), Cholinesterase-inhibiting Insecticides: Their Impact on Wildlife and the Environment. pp. 19-33. Elsevier, Amsterdam, The Netherlands.
-
Hill, E.F. 1988. Brain cholinesterase activity of apparently normal wild birds. J.Wild. Dis. 24(1): 51-61.
-
Karanth, S. and Pope, C. 2003. Age-Related Effects of Chlorpyrifos and Parathion on Acetylcholine Synthesis in Rat Striatum. Neurotoxicol.Teratol. 25[5], 599-606.
-
Lassiter TL, Barone S Jr, Moser VC, Padilla S (1999) Gestational exposure to chlorpyrifos: Dose response profiles for cholinesterase and carboxylesterase activity. Tox. Sci. 52:92-100.
-
Lu, Y., Y. Park, X. Gao, X. Zhang, J. Yoo, Y.-P. Pang, H. Jiang, and K.Y. Zhu. 2012. Cholinergic and non-cholinergic functions of two acetylcholinesterase genes revealed by gene-silencing in Tribolium castaneum. Sci. Rep. 2(Article No. 288):1-7.
-
Ludke, J.L., E.F. Hill, and M.P. Dieter. 1975. Cholinesterase (ChE) response and related mortality among birds fed ChE inhibitors. Arch. Environ. Contam. Toxicol. 3(1): 1-21.
-
Mileson, B.E., J.E. Chambers, W.L. Chen, W. Dettbarn, M. Ehrich, A.T. Eldefrawi, D.W. Gaylor, K. Hamernik, E. Hodgson, A.G. Karczmar, S. Padilla, C.N. Pope, R.J. Richardson, D.R. Saunders, L.P. Sheets, L.G. Sultatos, and K.B. Wallace. 1998. Common mechanism of toxicity: A case study of organophosphorus pesticides. Toxicol. Sci. 41: 8-20.
-
Monserrat, J.M. and A. Bianchini. 2001. Anticholinesterase effect of eserine (physostigmine) in fish and crustacean species. Braz. Arch. Biol. Technol. 44(1): 63-68.
-
Moser VC, Phillips PM, McDaniel KL. (2015) Assessment of biochemical and behavioral effects of carbaryl and methomyl in Brown-Norway rats from preweaning to senescence. Toxicology 331, 1-13.
-
Moser VC. (2011) Age-related differences in acetylcholinesterase inhibition produced by organophosphorus and N-methyl carbamate pesticides, in Pesticides in the Modern World B Pests Control and Pesticides Exposure and Toxicity Assessment (Stoytcheva M, ed). pp 495-506, Intech, Rijeka, Croatia
-
O’Brien, R.D. 1963. Mode of action of insecticides: Binding of organophosphate to cholinesterases. Agric. Food Chem. 11(2): 163-166.
-
Parkash, R. and K. Kaur. 1982. Ontogeny of acetylcholinesterases in hybridizing Drosophila species. Proc. Indian Nat. Sci. Acad. B48(5): 659-666.
-
Rattner, B.A. and A. Fairbrother. 1991. Biological variability and the influence of stress on cholinesterase activity. In: P. Mineau (Ed.), Cholinesterase-inhibiting Insecticides: Their Impact on Wildlife and the Environment. (pp. 89-107). Elsevier, Amsterdam, The Netherlands.
-
Satoh, TETSUO. 2006. “CHAPTER 8 - Global Epidemiology of Organophosphate and Carbamate Poisonings.” In Toxicology of Organophosphate & Carbamate Compounds, edited by Ramesh C. Gupta, 89–100. Burlington: Academic Press. https://doi.org/10.1016/B978-012088523-7/50009-0.
-
Schűűrmann G. 1992. Ecotoxicology and structure-activity studies of organophosphorus compounds. Rational Approaches to Structure, Activity, and Ecotoxicology of Agrochemicals, CRC Press, Boca Raton, FL, USA pp 485-541
-
Shapira, M., S. Seidman, N. Livni, and H. Soreq. 1998. In vivo and in vitro resistance to multiple anticholinesterases in Xenopus laevis tadpoles. Toxicol. Lett. 102-103: 205-209.
-
Sogob MA, Vilanova E. 2002. Enzymes involved in the detoxification of organophosphorus, carbamate and pyrethroid insecticides through hydrolysis. Toxicol Lett 128:215-228.
-
Stenersen, J. 2004. Specific enzyme inhibitors. In: Chemical Pesticides: Mode of action and toxicology. (41 p). CRC Press, Boca Raton, FL.
-
Taylor, P. 2011. Anticholinesterase agents. In: L.J. Brunton (Ed.), Goodman and Gilman’s The Pharmacological Basis of Therapeutics; 12th Edition. (pp. 255-276). McGraw Hill, New York, NY. (Accessed from the web: http://accessmedicine.com/resourceTOC.aspx?resourceID=651).
-
Tretyn, A. and R.E. Kendrick. 1991. Acetylcholine in plants: Metabolism and mechanism of action. Bot. Rev. 57(1): 33-73.
-
Tsim, K.W.K., W.R. Randall, and E.A. Barnard. 1988. Synaptic acetylcholinesterase of chicken muscle changes during development from a hybrid to a homogenous enzyme. EMBO J 7(8): 2451-2456.
-
U.S. Environmental Protection Agency (U.S. EPA). 2006. Organophosphorus Cumulative Risk Assessment – 2006. Update. U.S. EPA, Office of Pesticide Programs, Washington, DC. 522 p.
-
Wallace, K.B., and J.R. Kemp. 1991. Species specificity in the chemical mechanisms of organophosphorus anticholinesterase activity. Chem. Res. Toxicol. 4: 41-49.
-
Wallace, K.B. 1992. Species-selective toxicity of organophosphorus insecticides: A pharmacodynamics phenomenon. In: J. E. Chambers and P. E. Levi, (Eds.), Organophosphates— Chemistry, Fate, and Effects. pp. 79-105. Academic Press, San Diego.
-
Ware, G.W. and D.M. Whitacre. 2004. An Introduction to Insecticides. In: E. B. Radcliffe,W. D. Hutchison and R. E. Cancelado [Eds.], Radcliffe's IPM World Textbook. 34 pp. University of Minnesota, St. Paul, MN. (Accessed from the web: URL: http://ipmworld.umn.edu).